Reaction: O2 + 3-Mercaptopropanoate <-> 3-Sulfinopropanoate (SABIO-RK)

Pseudomonas aeruginosa: With incorporation of two atoms of oxygen (EC 1.13.11), PA2602 (Q9I0N5). Source: The cysteine dioxygenase homologue from Pseudomonas aeruginosa is a 3-mercaptopropionate dioxygenase (PMID 26272617).
  O2 + 3-Mercaptopropanoate => 3-Sulfinopropanoate; rate law Michaelis-Menten; recombinant; pH 7.5, 37 °C; kcat/Km(3-Mercaptopropanoate) 100 ± 50 M^-1 s^-1, concentration(unknown compound) 5e-06 to 1.3e-05 M, kcat 0.11 ± 0.02 s^-1, Km(3-Mercaptopropanoate) 0.001 ± 0.0004 M, concentration(3-Mercaptopropanoate) 0 to 0.021 M